DOCK1 (Homo sapiens): relations recorded in Comparative Toxicogenomics Database
Gene-to-gene relations here were derived automatically, often by joining two papers through a shared chemical. They need not mean that one gene acts on the other.

DOCK1 changes the state of PTK2 [PMID 25586182].
DOCK1 has its state changed by AQP7 [PMID 11972053, 32406909]; AQP9 [PMID 11972053, 19341753, 32406909]; AS3MT [PMID 28537708, 32406909]; CTSL [PMID 23968587, 32406909]; GSTO1 [PMID 16930657, 32406909]; PNP [PMID 12928150, 19248796, 32406909]; SLCO1B1 [PMID 16479312, 32406909].
DOCK1 is affected by 2,2',4,4'-Tetrabromodiphenyl ether [PMID 31675489]; 2,4,6-tribromophenol [PMID 31675489]; 2,4-dibromophenyl 2,4,6-tribromophenyl ether [PMID 31675489]; 3,3',5,5'-tetrabromobisphenol A [PMID 31675489]; 4,4'-sulfonyldiphenol [PMID 31601247]; Arsenic [PMID 24525453]; N(alpha)-methyl-L-tryptophan [PMID 31054353]; O-methyleugenol [PMID 32234424]; Vitamin E [PMID 19244175]; aflatoxin B1 [PMID 21641981, 22100608, 30157460]; all-trans-retinoic acid [PMID 23724009]; aristolochic acid A [PMID 33212167]; arsenite(3-) [PMID 32406909]; atrazine [PMID 22378314]; benzo[a]pyrene [PMID 19770486, 20064835, 20106945, 21632981, 21715664, 22316170 and 2 more]; benzo[a]pyrene diol epoxide I [PMID 26238291]; bisphenol A [PMID 31601247, 31675489]; butanal [PMID 26079696]; caffeine [PMID 35688186]; cisplatin [PMID 19561079, 22023808, 27392435]; cobalt dichloride [PMID 19320972]; copper(II) sulfate [PMID 19549813]; decabromodiphenyl ether [PMID 31675489]; fulvestrant [PMID 31601247]; ivermectin [PMID 32959892].
DOCK1 is affected by paracetamol [PMID 26690555, 33387578]; valproic acid [PMID 25979313, 29154799].
DOCK1 is in a complex with G3BP1.